Relations of Homo sapiens ECI1 in Comparative Toxicogenomics Database, through Pathway Commons
This database curates links between chemicals and genes. Its gene-to-gene pairs are inferred by rule, often only because both genes are linked to the same chemical, so the cited papers may not show a direct effect.

ECI1 has its expression controlled by FGF2 [PMID 37664457]; TGFB1 [PMID 30165855].
ECI1 is affected by 17beta-estradiol [PMID 30165855]; Arsenic [PMID 25304211]; Bisphenol B [PMID 34186270]; all-trans-retinoic acid [PMID 15498508, 23724009]; antimycin A [PMID 33512557]; aristolochic acid A [PMID 33212167]; atrazine [PMID 22378314]; benzo[a]pyrene [PMID 27901495]; bisphenol A [PMID 32145629, 37567409]; bisphenol F [PMID 34186270]; cadmium atom [PMID 35301059]; cisplatin [PMID 27594783]; copper(II) sulfate [PMID 19549813]; cyclosporin A [PMID 20106945]; doxorubicin [PMID 29803840]; isotretinoin [PMID 20436886]; ivermectin [PMID 32959892]; ochratoxin A [PMID 19287073]; picoxystrobin [PMID 33512557]; rotenone [PMID 33512557]; sunitinib [PMID 31533062]; tamibarotene [PMID 15498508]; temozolomide [PMID 31758290]; tert-butyl hydroperoxide [PMID 15336504]; valproic acid [PMID 17292431, 17963808, 23179753, 25979313, 28001369, 29154799].